Curated chemical-gene interactions, Comparative Toxicogenomics Database (part 16 of 24)
Organism: Homo sapiens

- [NOG protein co-treated with the compound co-treated with dorsomorphin co-treated with 4-(5-benzo(1,3)dioxol-5-yl-4-pyridin-2-yl-1H-imidazol-2-yl)benzamide] results in decreased expression of PRMT8 mRNA (PMID 27188386)
- [NOG protein co-treated with the compound co-treated with dorsomorphin co-treated with 4-(5-benzo(1,3)dioxol-5-yl-4-pyridin-2-yl-1H-imidazol-2-yl)benzamide] results in decreased expression of PROK2 mRNA (PMID 27188386)
- [NOG protein co-treated with the compound co-treated with dorsomorphin co-treated with 4-(5-benzo(1,3)dioxol-5-yl-4-pyridin-2-yl-1H-imidazol-2-yl)benzamide] results in decreased expression of PRORSD1P mRNA (PMID 27188386)
- [NOG protein co-treated with the compound co-treated with dorsomorphin co-treated with 4-(5-benzo(1,3)dioxol-5-yl-4-pyridin-2-yl-1H-imidazol-2-yl)benzamide] results in decreased expression of PRPS1 mRNA (PMID 27188386)
- [NOG protein co-treated with the compound co-treated with dorsomorphin co-treated with 4-(5-benzo(1,3)dioxol-5-yl-4-pyridin-2-yl-1H-imidazol-2-yl)benzamide] results in decreased expression of PRPS2 mRNA (PMID 27188386)
- [NOG protein co-treated with the compound co-treated with dorsomorphin co-treated with 4-(5-benzo(1,3)dioxol-5-yl-4-pyridin-2-yl-1H-imidazol-2-yl)benzamide] results in decreased expression of PRR14L mRNA (PMID 27188386)
- [NOG protein co-treated with the compound co-treated with dorsomorphin co-treated with 4-(5-benzo(1,3)dioxol-5-yl-4-pyridin-2-yl-1H-imidazol-2-yl)benzamide] results in decreased expression of PRRT2 mRNA (PMID 27188386)
- [NOG protein co-treated with the compound co-treated with dorsomorphin co-treated with 4-(5-benzo(1,3)dioxol-5-yl-4-pyridin-2-yl-1H-imidazol-2-yl)benzamide] results in decreased expression of PRRX1 mRNA (PMID 27188386)
- [NOG protein co-treated with the compound co-treated with dorsomorphin co-treated with 4-(5-benzo(1,3)dioxol-5-yl-4-pyridin-2-yl-1H-imidazol-2-yl)benzamide] results in decreased expression of PRSS23 mRNA (PMID 27188386)
- [NOG protein co-treated with the compound co-treated with dorsomorphin co-treated with 4-(5-benzo(1,3)dioxol-5-yl-4-pyridin-2-yl-1H-imidazol-2-yl)benzamide] results in decreased expression of PRUNE2 mRNA (PMID 27188386)
- [NOG protein co-treated with the compound co-treated with dorsomorphin co-treated with 4-(5-benzo(1,3)dioxol-5-yl-4-pyridin-2-yl-1H-imidazol-2-yl)benzamide] results in decreased expression of PSD3 mRNA (PMID 27188386)
- [NOG protein co-treated with the compound co-treated with dorsomorphin co-treated with 4-(5-benzo(1,3)dioxol-5-yl-4-pyridin-2-yl-1H-imidazol-2-yl)benzamide] results in decreased expression of PSIP1 mRNA (PMID 27188386)
- [NOG protein co-treated with the compound co-treated with dorsomorphin co-treated with 4-(5-benzo(1,3)dioxol-5-yl-4-pyridin-2-yl-1H-imidazol-2-yl)benzamide] results in decreased expression of PSMB8 mRNA (PMID 27188386)
- [NOG protein co-treated with the compound co-treated with dorsomorphin co-treated with 4-(5-benzo(1,3)dioxol-5-yl-4-pyridin-2-yl-1H-imidazol-2-yl)benzamide] results in decreased expression of PSMB9 mRNA (PMID 27188386)
- [NOG protein co-treated with the compound co-treated with dorsomorphin co-treated with 4-(5-benzo(1,3)dioxol-5-yl-4-pyridin-2-yl-1H-imidazol-2-yl)benzamide] results in decreased expression of PTBP2 mRNA (PMID 27188386)
- [NOG protein co-treated with the compound co-treated with dorsomorphin co-treated with 4-(5-benzo(1,3)dioxol-5-yl-4-pyridin-2-yl-1H-imidazol-2-yl)benzamide] results in decreased expression of PTCH1 mRNA (PMID 27188386)
- [NOG protein co-treated with the compound co-treated with dorsomorphin co-treated with 4-(5-benzo(1,3)dioxol-5-yl-4-pyridin-2-yl-1H-imidazol-2-yl)benzamide] results in decreased expression of PTGIS mRNA (PMID 27188386)
- [NOG protein co-treated with the compound co-treated with dorsomorphin co-treated with 4-(5-benzo(1,3)dioxol-5-yl-4-pyridin-2-yl-1H-imidazol-2-yl)benzamide] results in decreased expression of PTGS1 mRNA (PMID 27188386)
- [NOG protein co-treated with the compound co-treated with dorsomorphin co-treated with 4-(5-benzo(1,3)dioxol-5-yl-4-pyridin-2-yl-1H-imidazol-2-yl)benzamide] results in decreased expression of PTK2 mRNA (PMID 27188386)
- [NOG protein co-treated with the compound co-treated with dorsomorphin co-treated with 4-(5-benzo(1,3)dioxol-5-yl-4-pyridin-2-yl-1H-imidazol-2-yl)benzamide] results in decreased expression of PTN mRNA (PMID 27188386)
- [NOG protein co-treated with the compound co-treated with dorsomorphin co-treated with 4-(5-benzo(1,3)dioxol-5-yl-4-pyridin-2-yl-1H-imidazol-2-yl)benzamide] results in decreased expression of PTP4A3 mRNA (PMID 27188386)
- [NOG protein co-treated with the compound co-treated with dorsomorphin co-treated with 4-(5-benzo(1,3)dioxol-5-yl-4-pyridin-2-yl-1H-imidazol-2-yl)benzamide] results in decreased expression of PTPDC1 mRNA (PMID 27188386)
- [NOG protein co-treated with the compound co-treated with dorsomorphin co-treated with 4-(5-benzo(1,3)dioxol-5-yl-4-pyridin-2-yl-1H-imidazol-2-yl)benzamide] results in decreased expression of PTPN5 mRNA (PMID 27188386)
- [NOG protein co-treated with the compound co-treated with dorsomorphin co-treated with 4-(5-benzo(1,3)dioxol-5-yl-4-pyridin-2-yl-1H-imidazol-2-yl)benzamide] results in decreased expression of PTPRN2 mRNA (PMID 27188386)
- [NOG protein co-treated with the compound co-treated with dorsomorphin co-treated with 4-(5-benzo(1,3)dioxol-5-yl-4-pyridin-2-yl-1H-imidazol-2-yl)benzamide] results in decreased expression of PTPRO mRNA (PMID 27188386)
- [NOG protein co-treated with the compound co-treated with dorsomorphin co-treated with 4-(5-benzo(1,3)dioxol-5-yl-4-pyridin-2-yl-1H-imidazol-2-yl)benzamide] results in decreased expression of PTPRS mRNA (PMID 27188386)
- [NOG protein co-treated with the compound co-treated with dorsomorphin co-treated with 4-(5-benzo(1,3)dioxol-5-yl-4-pyridin-2-yl-1H-imidazol-2-yl)benzamide] results in decreased expression of PTPRZ1 mRNA (PMID 27188386)
- [NOG protein co-treated with the compound co-treated with dorsomorphin co-treated with 4-(5-benzo(1,3)dioxol-5-yl-4-pyridin-2-yl-1H-imidazol-2-yl)benzamide] results in decreased expression of PTTG1 mRNA (PMID 27188386)
- [NOG protein co-treated with the compound co-treated with dorsomorphin co-treated with 4-(5-benzo(1,3)dioxol-5-yl-4-pyridin-2-yl-1H-imidazol-2-yl)benzamide] results in decreased expression of PTX3 mRNA (PMID 27188386)
- [NOG protein co-treated with the compound co-treated with dorsomorphin co-treated with 4-(5-benzo(1,3)dioxol-5-yl-4-pyridin-2-yl-1H-imidazol-2-yl)benzamide] results in decreased expression of PURB mRNA (PMID 27188386)
- [NOG protein co-treated with the compound co-treated with dorsomorphin co-treated with 4-(5-benzo(1,3)dioxol-5-yl-4-pyridin-2-yl-1H-imidazol-2-yl)benzamide] results in decreased expression of PURG mRNA (PMID 27188386)
- [NOG protein co-treated with the compound co-treated with dorsomorphin co-treated with 4-(5-benzo(1,3)dioxol-5-yl-4-pyridin-2-yl-1H-imidazol-2-yl)benzamide] results in decreased expression of PVALB mRNA (PMID 27188386)
- [NOG protein co-treated with the compound co-treated with dorsomorphin co-treated with 4-(5-benzo(1,3)dioxol-5-yl-4-pyridin-2-yl-1H-imidazol-2-yl)benzamide] results in decreased expression of PWAR5 mRNA (PMID 27188386)
- [NOG protein co-treated with the compound co-treated with dorsomorphin co-treated with 4-(5-benzo(1,3)dioxol-5-yl-4-pyridin-2-yl-1H-imidazol-2-yl)benzamide] results in decreased expression of PWWP2A mRNA (PMID 27188386)
- [NOG protein co-treated with the compound co-treated with dorsomorphin co-treated with 4-(5-benzo(1,3)dioxol-5-yl-4-pyridin-2-yl-1H-imidazol-2-yl)benzamide] results in decreased expression of PXMP4 mRNA (PMID 27188386)
- [NOG protein co-treated with the compound co-treated with dorsomorphin co-treated with 4-(5-benzo(1,3)dioxol-5-yl-4-pyridin-2-yl-1H-imidazol-2-yl)benzamide] results in decreased expression of PXYLP1 mRNA (PMID 27188386)
- [NOG protein co-treated with the compound co-treated with dorsomorphin co-treated with 4-(5-benzo(1,3)dioxol-5-yl-4-pyridin-2-yl-1H-imidazol-2-yl)benzamide] results in decreased expression of PYGO1 mRNA (PMID 27188386)
- [NOG protein co-treated with the compound co-treated with dorsomorphin co-treated with 4-(5-benzo(1,3)dioxol-5-yl-4-pyridin-2-yl-1H-imidazol-2-yl)benzamide] results in decreased expression of RAB33A mRNA (PMID 27188386)
- [NOG protein co-treated with the compound co-treated with dorsomorphin co-treated with 4-(5-benzo(1,3)dioxol-5-yl-4-pyridin-2-yl-1H-imidazol-2-yl)benzamide] results in decreased expression of RAB3C mRNA (PMID 27188386)
- [NOG protein co-treated with the compound co-treated with dorsomorphin co-treated with 4-(5-benzo(1,3)dioxol-5-yl-4-pyridin-2-yl-1H-imidazol-2-yl)benzamide] results in decreased expression of RAB3IP mRNA (PMID 27188386)
- [NOG protein co-treated with the compound co-treated with dorsomorphin co-treated with 4-(5-benzo(1,3)dioxol-5-yl-4-pyridin-2-yl-1H-imidazol-2-yl)benzamide] results in decreased expression of RAB6B mRNA (PMID 27188386)
- [NOG protein co-treated with the compound co-treated with dorsomorphin co-treated with 4-(5-benzo(1,3)dioxol-5-yl-4-pyridin-2-yl-1H-imidazol-2-yl)benzamide] results in decreased expression of RAB8B mRNA (PMID 27188386)
- [NOG protein co-treated with the compound co-treated with dorsomorphin co-treated with 4-(5-benzo(1,3)dioxol-5-yl-4-pyridin-2-yl-1H-imidazol-2-yl)benzamide] results in decreased expression of RACK1 mRNA (PMID 27188386)
- [NOG protein co-treated with the compound co-treated with dorsomorphin co-treated with 4-(5-benzo(1,3)dioxol-5-yl-4-pyridin-2-yl-1H-imidazol-2-yl)benzamide] results in decreased expression of RAD1 mRNA (PMID 27188386)
- [NOG protein co-treated with the compound co-treated with dorsomorphin co-treated with 4-(5-benzo(1,3)dioxol-5-yl-4-pyridin-2-yl-1H-imidazol-2-yl)benzamide] results in decreased expression of RAD54B mRNA (PMID 27188386)
- [NOG protein co-treated with the compound co-treated with dorsomorphin co-treated with 4-(5-benzo(1,3)dioxol-5-yl-4-pyridin-2-yl-1H-imidazol-2-yl)benzamide] results in decreased expression of RAI2 mRNA (PMID 27188386)
- [NOG protein co-treated with the compound co-treated with dorsomorphin co-treated with 4-(5-benzo(1,3)dioxol-5-yl-4-pyridin-2-yl-1H-imidazol-2-yl)benzamide] results in decreased expression of RALGPS1 mRNA (PMID 27188386)
- [NOG protein co-treated with the compound co-treated with dorsomorphin co-treated with 4-(5-benzo(1,3)dioxol-5-yl-4-pyridin-2-yl-1H-imidazol-2-yl)benzamide] results in decreased expression of RAP1GDS1 mRNA (PMID 27188386)
- [NOG protein co-treated with the compound co-treated with dorsomorphin co-treated with 4-(5-benzo(1,3)dioxol-5-yl-4-pyridin-2-yl-1H-imidazol-2-yl)benzamide] results in decreased expression of RASA2 mRNA (PMID 27188386)
- [NOG protein co-treated with the compound co-treated with dorsomorphin co-treated with 4-(5-benzo(1,3)dioxol-5-yl-4-pyridin-2-yl-1H-imidazol-2-yl)benzamide] results in decreased expression of RASGEF1A mRNA (PMID 27188386)
- [NOG protein co-treated with the compound co-treated with dorsomorphin co-treated with 4-(5-benzo(1,3)dioxol-5-yl-4-pyridin-2-yl-1H-imidazol-2-yl)benzamide] results in decreased expression of RASGEF1C mRNA (PMID 27188386)
- [NOG protein co-treated with the compound co-treated with dorsomorphin co-treated with 4-(5-benzo(1,3)dioxol-5-yl-4-pyridin-2-yl-1H-imidazol-2-yl)benzamide] results in decreased expression of RASGRP1 mRNA (PMID 27188386)
- [NOG protein co-treated with the compound co-treated with dorsomorphin co-treated with 4-(5-benzo(1,3)dioxol-5-yl-4-pyridin-2-yl-1H-imidazol-2-yl)benzamide] results in decreased expression of RASSF10 mRNA (PMID 27188386)
- [NOG protein co-treated with the compound co-treated with dorsomorphin co-treated with 4-(5-benzo(1,3)dioxol-5-yl-4-pyridin-2-yl-1H-imidazol-2-yl)benzamide] results in decreased expression of RAX mRNA (PMID 27188386)
- [NOG protein co-treated with the compound co-treated with dorsomorphin co-treated with 4-(5-benzo(1,3)dioxol-5-yl-4-pyridin-2-yl-1H-imidazol-2-yl)benzamide] results in decreased expression of RBAK mRNA (PMID 27188386)
- [NOG protein co-treated with the compound co-treated with dorsomorphin co-treated with 4-(5-benzo(1,3)dioxol-5-yl-4-pyridin-2-yl-1H-imidazol-2-yl)benzamide] results in decreased expression of RBFOX3 mRNA (PMID 27188386)
- [NOG protein co-treated with the compound co-treated with dorsomorphin co-treated with 4-(5-benzo(1,3)dioxol-5-yl-4-pyridin-2-yl-1H-imidazol-2-yl)benzamide] results in decreased expression of RBM12B mRNA (PMID 27188386)
- [NOG protein co-treated with the compound co-treated with dorsomorphin co-treated with 4-(5-benzo(1,3)dioxol-5-yl-4-pyridin-2-yl-1H-imidazol-2-yl)benzamide] results in decreased expression of RBM12 mRNA (PMID 27188386)
- [NOG protein co-treated with the compound co-treated with dorsomorphin co-treated with 4-(5-benzo(1,3)dioxol-5-yl-4-pyridin-2-yl-1H-imidazol-2-yl)benzamide] results in decreased expression of RBM24 mRNA (PMID 27188386)
- [NOG protein co-treated with the compound co-treated with dorsomorphin co-treated with 4-(5-benzo(1,3)dioxol-5-yl-4-pyridin-2-yl-1H-imidazol-2-yl)benzamide] results in decreased expression of RBMX mRNA (PMID 27188386)
- [NOG protein co-treated with the compound co-treated with dorsomorphin co-treated with 4-(5-benzo(1,3)dioxol-5-yl-4-pyridin-2-yl-1H-imidazol-2-yl)benzamide] results in decreased expression of RBP7 mRNA (PMID 27188386)
- [NOG protein co-treated with the compound co-treated with dorsomorphin co-treated with 4-(5-benzo(1,3)dioxol-5-yl-4-pyridin-2-yl-1H-imidazol-2-yl)benzamide] results in decreased expression of RCBTB2 mRNA (PMID 27188386)
- [NOG protein co-treated with the compound co-treated with dorsomorphin co-treated with 4-(5-benzo(1,3)dioxol-5-yl-4-pyridin-2-yl-1H-imidazol-2-yl)benzamide] results in decreased expression of RCOR2 mRNA (PMID 27188386)
- [NOG protein co-treated with the compound co-treated with dorsomorphin co-treated with 4-(5-benzo(1,3)dioxol-5-yl-4-pyridin-2-yl-1H-imidazol-2-yl)benzamide] results in decreased expression of RDM1 mRNA (PMID 27188386)
- [NOG protein co-treated with the compound co-treated with dorsomorphin co-treated with 4-(5-benzo(1,3)dioxol-5-yl-4-pyridin-2-yl-1H-imidazol-2-yl)benzamide] results in decreased expression of RECK mRNA (PMID 27188386)
- [NOG protein co-treated with the compound co-treated with dorsomorphin co-treated with 4-(5-benzo(1,3)dioxol-5-yl-4-pyridin-2-yl-1H-imidazol-2-yl)benzamide] results in decreased expression of REEP6 mRNA (PMID 27188386)
- [NOG protein co-treated with the compound co-treated with dorsomorphin co-treated with 4-(5-benzo(1,3)dioxol-5-yl-4-pyridin-2-yl-1H-imidazol-2-yl)benzamide] results in decreased expression of REPS2 mRNA (PMID 27188386)
- [NOG protein co-treated with the compound co-treated with dorsomorphin co-treated with 4-(5-benzo(1,3)dioxol-5-yl-4-pyridin-2-yl-1H-imidazol-2-yl)benzamide] results in decreased expression of RET mRNA (PMID 27188386)
- [NOG protein co-treated with the compound co-treated with dorsomorphin co-treated with 4-(5-benzo(1,3)dioxol-5-yl-4-pyridin-2-yl-1H-imidazol-2-yl)benzamide] results in decreased expression of RFLNA mRNA (PMID 27188386)
- [NOG protein co-treated with the compound co-treated with dorsomorphin co-treated with 4-(5-benzo(1,3)dioxol-5-yl-4-pyridin-2-yl-1H-imidazol-2-yl)benzamide] results in decreased expression of RFLNB mRNA (PMID 27188386)
- [NOG protein co-treated with the compound co-treated with dorsomorphin co-treated with 4-(5-benzo(1,3)dioxol-5-yl-4-pyridin-2-yl-1H-imidazol-2-yl)benzamide] results in decreased expression of RFX2 mRNA (PMID 27188386)
- [NOG protein co-treated with the compound co-treated with dorsomorphin co-treated with 4-(5-benzo(1,3)dioxol-5-yl-4-pyridin-2-yl-1H-imidazol-2-yl)benzamide] results in decreased expression of RGMA mRNA (PMID 27188386)
- [NOG protein co-treated with the compound co-treated with dorsomorphin co-treated with 4-(5-benzo(1,3)dioxol-5-yl-4-pyridin-2-yl-1H-imidazol-2-yl)benzamide] results in decreased expression of RGMB mRNA (PMID 27188386)
- [NOG protein co-treated with the compound co-treated with dorsomorphin co-treated with 4-(5-benzo(1,3)dioxol-5-yl-4-pyridin-2-yl-1H-imidazol-2-yl)benzamide] results in decreased expression of RGN mRNA (PMID 27188386)
- [NOG protein co-treated with the compound co-treated with dorsomorphin co-treated with 4-(5-benzo(1,3)dioxol-5-yl-4-pyridin-2-yl-1H-imidazol-2-yl)benzamide] results in decreased expression of RGS17 mRNA (PMID 27188386)
- [NOG protein co-treated with the compound co-treated with dorsomorphin co-treated with 4-(5-benzo(1,3)dioxol-5-yl-4-pyridin-2-yl-1H-imidazol-2-yl)benzamide] results in decreased expression of RHBDL3 mRNA (PMID 27188386)
- [NOG protein co-treated with the compound co-treated with dorsomorphin co-treated with 4-(5-benzo(1,3)dioxol-5-yl-4-pyridin-2-yl-1H-imidazol-2-yl)benzamide] results in decreased expression of RHEBL1 mRNA (PMID 27188386)
- [NOG protein co-treated with the compound co-treated with dorsomorphin co-treated with 4-(5-benzo(1,3)dioxol-5-yl-4-pyridin-2-yl-1H-imidazol-2-yl)benzamide] results in decreased expression of RHNO1 mRNA (PMID 27188386)
- [NOG protein co-treated with the compound co-treated with dorsomorphin co-treated with 4-(5-benzo(1,3)dioxol-5-yl-4-pyridin-2-yl-1H-imidazol-2-yl)benzamide] results in decreased expression of RHOH mRNA (PMID 27188386)
- [NOG protein co-treated with the compound co-treated with dorsomorphin co-treated with 4-(5-benzo(1,3)dioxol-5-yl-4-pyridin-2-yl-1H-imidazol-2-yl)benzamide] results in decreased expression of RHOU mRNA (PMID 27188386)
- [NOG protein co-treated with the compound co-treated with dorsomorphin co-treated with 4-(5-benzo(1,3)dioxol-5-yl-4-pyridin-2-yl-1H-imidazol-2-yl)benzamide] results in decreased expression of RIMS3 mRNA (PMID 27188386)
- [NOG protein co-treated with the compound co-treated with dorsomorphin co-treated with 4-(5-benzo(1,3)dioxol-5-yl-4-pyridin-2-yl-1H-imidazol-2-yl)benzamide] results in decreased expression of RIMS4 mRNA (PMID 27188386)
- [NOG protein co-treated with the compound co-treated with dorsomorphin co-treated with 4-(5-benzo(1,3)dioxol-5-yl-4-pyridin-2-yl-1H-imidazol-2-yl)benzamide] results in decreased expression of RIPPLY3 mRNA (PMID 27188386)
- [NOG protein co-treated with the compound co-treated with dorsomorphin co-treated with 4-(5-benzo(1,3)dioxol-5-yl-4-pyridin-2-yl-1H-imidazol-2-yl)benzamide] results in decreased expression of RMI2 mRNA (PMID 27188386)
- [NOG protein co-treated with the compound co-treated with dorsomorphin co-treated with 4-(5-benzo(1,3)dioxol-5-yl-4-pyridin-2-yl-1H-imidazol-2-yl)benzamide] results in decreased expression of RMP64 mRNA (PMID 27188386)
- [NOG protein co-treated with the compound co-treated with dorsomorphin co-treated with 4-(5-benzo(1,3)dioxol-5-yl-4-pyridin-2-yl-1H-imidazol-2-yl)benzamide] results in decreased expression of RMST mRNA (PMID 27188386)
- [NOG protein co-treated with the compound co-treated with dorsomorphin co-treated with 4-(5-benzo(1,3)dioxol-5-yl-4-pyridin-2-yl-1H-imidazol-2-yl)benzamide] results in decreased expression of RNASEH1 mRNA (PMID 27188386)
- [NOG protein co-treated with the compound co-treated with dorsomorphin co-treated with 4-(5-benzo(1,3)dioxol-5-yl-4-pyridin-2-yl-1H-imidazol-2-yl)benzamide] results in decreased expression of RNASEH2B mRNA (PMID 27188386)
- [NOG protein co-treated with the compound co-treated with dorsomorphin co-treated with 4-(5-benzo(1,3)dioxol-5-yl-4-pyridin-2-yl-1H-imidazol-2-yl)benzamide] results in decreased expression of RND2 mRNA (PMID 27188386)
- [NOG protein co-treated with the compound co-treated with dorsomorphin co-treated with 4-(5-benzo(1,3)dioxol-5-yl-4-pyridin-2-yl-1H-imidazol-2-yl)benzamide] results in decreased expression of RNF125 mRNA (PMID 27188386)
- [NOG protein co-treated with the compound co-treated with dorsomorphin co-treated with 4-(5-benzo(1,3)dioxol-5-yl-4-pyridin-2-yl-1H-imidazol-2-yl)benzamide] results in decreased expression of RNF130 mRNA (PMID 27188386)
- [NOG protein co-treated with the compound co-treated with dorsomorphin co-treated with 4-(5-benzo(1,3)dioxol-5-yl-4-pyridin-2-yl-1H-imidazol-2-yl)benzamide] results in decreased expression of RNF135 mRNA (PMID 27188386)
- [NOG protein co-treated with the compound co-treated with dorsomorphin co-treated with 4-(5-benzo(1,3)dioxol-5-yl-4-pyridin-2-yl-1H-imidazol-2-yl)benzamide] results in decreased expression of RNF157 mRNA (PMID 27188386)
- [NOG protein co-treated with the compound co-treated with dorsomorphin co-treated with 4-(5-benzo(1,3)dioxol-5-yl-4-pyridin-2-yl-1H-imidazol-2-yl)benzamide] results in decreased expression of RNF175 mRNA (PMID 27188386)
- [NOG protein co-treated with the compound co-treated with dorsomorphin co-treated with 4-(5-benzo(1,3)dioxol-5-yl-4-pyridin-2-yl-1H-imidazol-2-yl)benzamide] results in decreased expression of RNF32-DT mRNA (PMID 27188386)
- [NOG protein co-treated with the compound co-treated with dorsomorphin co-treated with 4-(5-benzo(1,3)dioxol-5-yl-4-pyridin-2-yl-1H-imidazol-2-yl)benzamide] results in decreased expression of ROBO1 mRNA (PMID 27188386)
- [NOG protein co-treated with the compound co-treated with dorsomorphin co-treated with 4-(5-benzo(1,3)dioxol-5-yl-4-pyridin-2-yl-1H-imidazol-2-yl)benzamide] results in decreased expression of ROBO2 mRNA (PMID 27188386)
- [NOG protein co-treated with the compound co-treated with dorsomorphin co-treated with 4-(5-benzo(1,3)dioxol-5-yl-4-pyridin-2-yl-1H-imidazol-2-yl)benzamide] results in decreased expression of ROBO3 mRNA (PMID 27188386)
- [NOG protein co-treated with the compound co-treated with dorsomorphin co-treated with 4-(5-benzo(1,3)dioxol-5-yl-4-pyridin-2-yl-1H-imidazol-2-yl)benzamide] results in decreased expression of ROR1 mRNA (PMID 27188386)
- [NOG protein co-treated with the compound co-treated with dorsomorphin co-treated with 4-(5-benzo(1,3)dioxol-5-yl-4-pyridin-2-yl-1H-imidazol-2-yl)benzamide] results in decreased expression of RORB mRNA (PMID 27188386)
- [NOG protein co-treated with the compound co-treated with dorsomorphin co-treated with 4-(5-benzo(1,3)dioxol-5-yl-4-pyridin-2-yl-1H-imidazol-2-yl)benzamide] results in decreased expression of RPH3AL mRNA (PMID 27188386)
- [NOG protein co-treated with the compound co-treated with dorsomorphin co-treated with 4-(5-benzo(1,3)dioxol-5-yl-4-pyridin-2-yl-1H-imidazol-2-yl)benzamide] results in decreased expression of RPL13A mRNA (PMID 27188386)
- [NOG protein co-treated with the compound co-treated with dorsomorphin co-treated with 4-(5-benzo(1,3)dioxol-5-yl-4-pyridin-2-yl-1H-imidazol-2-yl)benzamide] results in decreased expression of RPL22 mRNA (PMID 27188386)
- [NOG protein co-treated with the compound co-treated with dorsomorphin co-treated with 4-(5-benzo(1,3)dioxol-5-yl-4-pyridin-2-yl-1H-imidazol-2-yl)benzamide] results in decreased expression of RPL31 mRNA (PMID 27188386)
- [NOG protein co-treated with the compound co-treated with dorsomorphin co-treated with 4-(5-benzo(1,3)dioxol-5-yl-4-pyridin-2-yl-1H-imidazol-2-yl)benzamide] results in decreased expression of RPL37 mRNA (PMID 27188386)
- [NOG protein co-treated with the compound co-treated with dorsomorphin co-treated with 4-(5-benzo(1,3)dioxol-5-yl-4-pyridin-2-yl-1H-imidazol-2-yl)benzamide] results in decreased expression of RPP25 mRNA (PMID 27188386)
- [NOG protein co-treated with the compound co-treated with dorsomorphin co-treated with 4-(5-benzo(1,3)dioxol-5-yl-4-pyridin-2-yl-1H-imidazol-2-yl)benzamide] results in decreased expression of RPRD1A mRNA (PMID 27188386)
- [NOG protein co-treated with the compound co-treated with dorsomorphin co-treated with 4-(5-benzo(1,3)dioxol-5-yl-4-pyridin-2-yl-1H-imidazol-2-yl)benzamide] results in decreased expression of RPRD2 mRNA (PMID 27188386)
- [NOG protein co-treated with the compound co-treated with dorsomorphin co-treated with 4-(5-benzo(1,3)dioxol-5-yl-4-pyridin-2-yl-1H-imidazol-2-yl)benzamide] results in decreased expression of RPS15A mRNA (PMID 27188386)
- [NOG protein co-treated with the compound co-treated with dorsomorphin co-treated with 4-(5-benzo(1,3)dioxol-5-yl-4-pyridin-2-yl-1H-imidazol-2-yl)benzamide] results in decreased expression of RRAGD mRNA (PMID 27188386)
- [NOG protein co-treated with the compound co-treated with dorsomorphin co-treated with 4-(5-benzo(1,3)dioxol-5-yl-4-pyridin-2-yl-1H-imidazol-2-yl)benzamide] results in decreased expression of RRM1 mRNA (PMID 27188386)
- [NOG protein co-treated with the compound co-treated with dorsomorphin co-treated with 4-(5-benzo(1,3)dioxol-5-yl-4-pyridin-2-yl-1H-imidazol-2-yl)benzamide] results in decreased expression of RSBN1 mRNA (PMID 27188386)
- [NOG protein co-treated with the compound co-treated with dorsomorphin co-treated with 4-(5-benzo(1,3)dioxol-5-yl-4-pyridin-2-yl-1H-imidazol-2-yl)benzamide] results in decreased expression of RSF1 mRNA (PMID 27188386)
- [NOG protein co-treated with the compound co-treated with dorsomorphin co-treated with 4-(5-benzo(1,3)dioxol-5-yl-4-pyridin-2-yl-1H-imidazol-2-yl)benzamide] results in decreased expression of RSKR mRNA (PMID 27188386)
- [NOG protein co-treated with the compound co-treated with dorsomorphin co-treated with 4-(5-benzo(1,3)dioxol-5-yl-4-pyridin-2-yl-1H-imidazol-2-yl)benzamide] results in decreased expression of RSPH9 mRNA (PMID 27188386)
- [NOG protein co-treated with the compound co-treated with dorsomorphin co-treated with 4-(5-benzo(1,3)dioxol-5-yl-4-pyridin-2-yl-1H-imidazol-2-yl)benzamide] results in decreased expression of RSPO2 mRNA (PMID 27188386)
- [NOG protein co-treated with the compound co-treated with dorsomorphin co-treated with 4-(5-benzo(1,3)dioxol-5-yl-4-pyridin-2-yl-1H-imidazol-2-yl)benzamide] results in decreased expression of RTN1 mRNA (PMID 27188386)
- [NOG protein co-treated with the compound co-treated with dorsomorphin co-treated with 4-(5-benzo(1,3)dioxol-5-yl-4-pyridin-2-yl-1H-imidazol-2-yl)benzamide] results in decreased expression of RTN4IP1 mRNA (PMID 27188386)
- [NOG protein co-treated with the compound co-treated with dorsomorphin co-treated with 4-(5-benzo(1,3)dioxol-5-yl-4-pyridin-2-yl-1H-imidazol-2-yl)benzamide] results in decreased expression of RTN4R mRNA (PMID 27188386)
- [NOG protein co-treated with the compound co-treated with dorsomorphin co-treated with 4-(5-benzo(1,3)dioxol-5-yl-4-pyridin-2-yl-1H-imidazol-2-yl)benzamide] results in decreased expression of RUFY2 mRNA (PMID 27188386)
- [NOG protein co-treated with the compound co-treated with dorsomorphin co-treated with 4-(5-benzo(1,3)dioxol-5-yl-4-pyridin-2-yl-1H-imidazol-2-yl)benzamide] results in decreased expression of RWDD2A mRNA (PMID 27188386)
- [NOG protein co-treated with the compound co-treated with dorsomorphin co-treated with 4-(5-benzo(1,3)dioxol-5-yl-4-pyridin-2-yl-1H-imidazol-2-yl)benzamide] results in decreased expression of RYR3 mRNA (PMID 27188386)
- [NOG protein co-treated with the compound co-treated with dorsomorphin co-treated with 4-(5-benzo(1,3)dioxol-5-yl-4-pyridin-2-yl-1H-imidazol-2-yl)benzamide] results in decreased expression of S100PBP mRNA (PMID 27188386)
- [NOG protein co-treated with the compound co-treated with dorsomorphin co-treated with 4-(5-benzo(1,3)dioxol-5-yl-4-pyridin-2-yl-1H-imidazol-2-yl)benzamide] results in decreased expression of SAFB mRNA (PMID 27188386)
- [NOG protein co-treated with the compound co-treated with dorsomorphin co-treated with 4-(5-benzo(1,3)dioxol-5-yl-4-pyridin-2-yl-1H-imidazol-2-yl)benzamide] results in decreased expression of SALL1 mRNA (PMID 27188386)
- [NOG protein co-treated with the compound co-treated with dorsomorphin co-treated with 4-(5-benzo(1,3)dioxol-5-yl-4-pyridin-2-yl-1H-imidazol-2-yl)benzamide] results in decreased expression of SALL2 mRNA (PMID 27188386)
- [NOG protein co-treated with the compound co-treated with dorsomorphin co-treated with 4-(5-benzo(1,3)dioxol-5-yl-4-pyridin-2-yl-1H-imidazol-2-yl)benzamide] results in decreased expression of SALL3 mRNA (PMID 27188386)
- [NOG protein co-treated with the compound co-treated with dorsomorphin co-treated with 4-(5-benzo(1,3)dioxol-5-yl-4-pyridin-2-yl-1H-imidazol-2-yl)benzamide] results in decreased expression of SALL4 mRNA (PMID 27188386)
- [NOG protein co-treated with the compound co-treated with dorsomorphin co-treated with 4-(5-benzo(1,3)dioxol-5-yl-4-pyridin-2-yl-1H-imidazol-2-yl)benzamide] results in decreased expression of SAMD13 mRNA (PMID 27188386)
- [NOG protein co-treated with the compound co-treated with dorsomorphin co-treated with 4-(5-benzo(1,3)dioxol-5-yl-4-pyridin-2-yl-1H-imidazol-2-yl)benzamide] results in decreased expression of SAMD14 mRNA (PMID 27188386)
- [NOG protein co-treated with the compound co-treated with dorsomorphin co-treated with 4-(5-benzo(1,3)dioxol-5-yl-4-pyridin-2-yl-1H-imidazol-2-yl)benzamide] results in decreased expression of SAMHD1 mRNA (PMID 27188386)
- [NOG protein co-treated with the compound co-treated with dorsomorphin co-treated with 4-(5-benzo(1,3)dioxol-5-yl-4-pyridin-2-yl-1H-imidazol-2-yl)benzamide] results in decreased expression of SCAF4 mRNA (PMID 27188386)

Compound: Phenylmercuric Acetate (MeSH D010662)
